Organism: Homo sapiens
Source: DisGeNet, disease

Members (2):
1. HSPA9, SLC25A38

Category: Autosomal recessive sideroblastic anemia